Pathway: coenzyme F420 biosynthesis
Organism: Mycobacterium sp. (strain MCS)

Class: Cofactor biosynthesis

Member: Phosphoenolpyruvate transferase, gene fbiA (Mmcs_1324), UniProt Q1BCE8, EC 2.7.8.28
  enolpyruvoyl-2-diphospho-5'-guanosine + 7,8-didemethyl-8-hydroxy-5-deazariboflavin = dehydro coenzyme F420-0 + GMP + H(+) [RHEA:27510]
  Cofactors: Mg(2+)
  Function: Catalyzes the transfer of the phosphoenolpyruvate moiety from enoylpyruvoyl-2-diphospho-5'-guanosine (EPPG) to 7,8-didemethyl-8-hydroxy-5-deazariboflavin (FO) with the formation of dehydro coenzyme F420-0 and GMP.
  Evidence for the pathway: by sequence model
Member: Phosphoenolpyruvate guanylyltransferase, gene fbiD (Mmcs_1926), UniProt Q1BAP9, EC 2.7.7.105
  phosphoenolpyruvate + GTP + H(+) = enolpyruvoyl-2-diphospho-5'-guanosine + diphosphate [RHEA:30519]
  Function: Guanylyltransferase that catalyzes the activation of phosphoenolpyruvate (PEP) as enolpyruvoyl-2-diphospho-5'-guanosine, via the condensation of PEP with GTP. It is involved in the biosynthesis of coenzyme F420, a hydride carrier cofactor.
  Evidence for the pathway: by sequence model
